Curated model of A. baumannii AB0057 (BioModels MODEL2406250011): Peptide metabolism
Organism: Acinetobacter baumannii AB0057
18 reactions and 7 genes.

reaction | equation | compartment | EC | gene rule | PMID
Hydrolysis of L-alanyl-L-aspartate | L-alanyl-L-aspartate + H2O <-> L-alanine + L-aspartate(1-) | cytoplasm | 3.4.11.23 | g.1744.peg.1728 or g.1744.peg.1778 or g.1744.peg.2977 or g.1744.peg.1860 or g.1744.peg.1284 or g.1744.peg.1491 or g.1744.peg.1055 | -
Hydrolysis of L-alanyl-L-glutamine | L-alanyl-L-glutamine + H2O <-> L-alanine + L-glutamine | cytoplasm | 3.4.11.23 | g.1744.peg.1728 or g.1744.peg.1778 or g.1744.peg.2977 or g.1744.peg.1860 or g.1744.peg.1284 or g.1744.peg.1491 or g.1744.peg.1055 | -
Hydrolysis of L-alanyl-L-glutamate | L-alanyl-L-glutamate + H2O <-> L-alanine + L-glutamate(1-) | cytoplasm | 3.4.11.23 | g.1744.peg.1778 or g.1744.peg.1728 or g.1744.peg.2977 or g.1744.peg.1860 or g.1744.peg.1491 or g.1744.peg.1284 or g.1744.peg.1055 | -
Hydrolysis of L-alanylglycine | L-alanylglycine + H2O <-> L-alanine + Glycine | cytoplasm | 3.4.11.23 | g.1744.peg.1728 or g.1744.peg.1778 or g.1744.peg.2977 or g.1744.peg.1860 or g.1744.peg.1491 or g.1744.peg.1284 or g.1744.peg.1055 | -
Hydrolysis of L-alanyl-L-histidine | L-alanyl-L-histidine + H2O <-> L-alanine + L-histidine | cytoplasm | 3.4.11.23 | g.1744.peg.1728 or g.1744.peg.1778 or g.1744.peg.2977 or g.1744.peg.1860 or g.1744.peg.1284 or g.1744.peg.1491 or g.1744.peg.1055 | -
Hydrolysis of L-alanyl-L-leucine | L-alanyl-L-leucine + H2O <-> L-alanine + L-leucine | cytoplasm | 3.4.11.23 | g.1744.peg.1728 or g.1744.peg.1778 or g.1744.peg.2977 or g.1744.peg.1860 or g.1744.peg.1284 or g.1744.peg.1491 or g.1744.peg.1055 | -
Hydrolysis of L-alanyl-L-threonine | L-alanyl-L-threonine + H2O <-> L-alanine + L-threonine | cytoplasm | 3.4.11.23 | g.1744.peg.1778 or g.1744.peg.1728 or g.1744.peg.2977 or g.1744.peg.1860 or g.1744.peg.1284 or g.1744.peg.1491 or g.1744.peg.1055 | -
Hydrolysis of L-methionyl-L-alanine | H2O + L-methionyl-L-alanine <-> L-alanine + L-methionine | cytoplasm | 3.4.11.23 | g.1744.peg.1778 or g.1744.peg.1728 or g.1744.peg.2977 or g.1744.peg.1860 or g.1744.peg.1284 or g.1744.peg.1491 or g.1744.peg.1055 | -
Hydrolysis of Glycyl-L-methionine | Glycyl-L-methionine + H2O <-> Glycine + L-methionine | cytoplasm | 3.4.11.23 | g.1744.peg.1728 or g.1744.peg.1778 or g.1744.peg.2977 or g.1744.peg.1860 or g.1744.peg.1284 or g.1744.peg.1491 or g.1744.peg.1055 | -
Hydrolysis of Glycyl-L-asparagine | Glycyl-L-asparagine + H2O <-> L-asparagine + Glycine | cytoplasm | 3.4.11.23 | g.1744.peg.1728 or g.1744.peg.1778 or g.1744.peg.2977 or g.1744.peg.1860 or g.1744.peg.1491 or g.1744.peg.1284 or g.1744.peg.1055 | -
Hydrolysis of Glycyl-L-aspartate | Glycyl-L-aspartate + H2O <-> L-aspartate(1-) + Glycine | cytoplasm | 3.4.11.23 | g.1744.peg.1778 or g.1744.peg.1728 or g.1744.peg.2977 or g.1744.peg.1860 or g.1744.peg.1491 or g.1744.peg.1284 or g.1744.peg.1055 | -
Hydrolysis of Glycyl-L-glutamine | Glycyl-L-glutamine + H2O <-> L-glutamine + Glycine | cytoplasm | 3.4.11.23 | g.1744.peg.1778 or g.1744.peg.1728 or g.1744.peg.2977 or g.1744.peg.1860 or g.1744.peg.1491 or g.1744.peg.1284 or g.1744.peg.1055 | -
Hydrolysis of Glycyl-L-glutamate | Glycyl-L-glutamate + H2O <-> L-glutamate(1-) + Glycine | cytoplasm | 3.4.11.23 | g.1744.peg.1778 or g.1744.peg.1728 or g.1744.peg.2977 or g.1744.peg.1860 or g.1744.peg.1491 or g.1744.peg.1284 or g.1744.peg.1055 | -
Hydrolysis of Glycylleucine in the small intestine for cellular uptake | Glycylleucine + H2O <-> Glycine + L-leucine | cytoplasm | 3.4.11.2 | g.1744.peg.1728 or g.1744.peg.1778 or g.1744.peg.2977 or g.1744.peg.1860 or g.1744.peg.1284 or g.1744.peg.1491 or g.1744.peg.1055 | -
Hydrolysis of glycylphenylalanine | Glycylphenylalanine + H2O <-> Glycine + L-phenylalanine | cytoplasm | 3.4.11.2, 3.4.13.- | g.1744.peg.1778 or g.1744.peg.1728 or g.1744.peg.2977 or g.1744.peg.1860 or g.1744.peg.1491 or g.1744.peg.1284 or g.1744.peg.1055 | -
Hydrolysis of Prolylglycine in the small intestine for cellular uptake | Glycylproline + H2O <-> Glycine + L-proline | cytoplasm | 3.4.13.18 | g.1744.peg.1728 or g.1744.peg.1778 or g.1744.peg.2977 or g.1744.peg.1860 or g.1744.peg.1284 or g.1744.peg.1491 or g.1744.peg.1055 | -
Hydrolysis of Glycyl-L-tyrosine | Glycyl-L-tyrosine + H2O <-> Glycine + L-tyrosine | cytoplasm | 3.4.11.23 | g.1744.peg.1778 or g.1744.peg.1728 or g.1744.peg.2977 or g.1744.peg.1860 or g.1744.peg.1491 or g.1744.peg.1284 or g.1744.peg.1055 | -
Gly-Cys aminopeptidase | Gly-Cys + H2O -> L-cysteine + Glycine | cytoplasm | - | g.1744.peg.1778 or g.1744.peg.1728 or g.1744.peg.2977 or g.1744.peg.1860 or g.1744.peg.1284 or g.1744.peg.1491 or g.1744.peg.1055 | -

Genes: g.1744.peg.1728, g.1744.peg.1778, g.1744.peg.2977, g.1744.peg.1860, g.1744.peg.1284, g.1744.peg.1491, g.1744.peg.1055